MNXR101908: reaction in the MetaNetX namespace

Reaction: 3-phosphonopyruvate (MNXM1215) + N-acetyl-(2S,6S)-2,6-diaminopimelate (MNXM164994) + H(+) (MNXM1) = L-2-acetamido-6-oxoheptanedioate (MNXM1872) + 2-amino-3-phosphonopropanoic acid (MNXM5455)
Mass and charge balanced.
Compounds:
- 3-phosphonopyruvate (MNXM1215; chebi:71402), C3H3O6P, charge -2, SMILES O=C([O-])C(=O)CP(=O)([O-])O
- N-acetyl-(2S,6S)-2,6-diaminopimelate (MNXM164994; chebi:58767), C9H15N2O5, charge -1, SMILES CC(=O)N[C@@H](CCC[C@H]([NH3+])C(=O)[O-])C(=O)[O-]
- H(+) (MNXM1; mnx:PROTON), H, charge 1, SMILES [H+]
- L-2-acetamido-6-oxoheptanedioate (MNXM1872; chebi:58117), C9H11NO6, charge -2, SMILES CC(=O)N[C@@H](CCCC(=O)C(=O)[O-])C(=O)[O-]
- 2-amino-3-phosphonopropanoic acid (MNXM5455; chebi:28388), C3H8NO5P, charge 0, SMILES NC(CP(=O)(O)O)C(=O)O

The same reaction in each source database:
- BiGG NALN6: 3-Phosphonopyruvate + N6-Acetyl-LL-2,6-diaminoheptanedioate = 2-Amino-3-phosphonopropanoate + N-Acetyl-L-2-amino-6-oxopimelate
